Organism: Xanthobacter autotrophicus

Sub-pathway: formate from formaldehyde (H(4)MPT route)
Step 3 of 5: Methenyltetrahydromethanopterin cyclohydrolase, gene mch, UniProt Q9RQ01, EC 3.5.4.27
  5,10-methenyl-5,6,7,8-tetrahydromethanopterin + H2O = N(5)-formyl-5,6,7,8-tetrahydromethanopterin + H(+) [RHEA:19053]
  Location: Cytoplasm
  Function: Catalyzes the hydrolysis of methenyl-H(4)MPT(+) to 5-formyl-H(4)MPT.

Pathway: formaldehyde degradation (one-carbon metabolism) in Xanthobacter autotrophicus.
